E2F mediated regulation of DNA replication

Organism: Homo sapiens
Source: Reactome R-HSA-113510

Progression through G1 and G1 to S-phase transition that initiates DNA synthesis involve many complexes that are regulated by RB1:E2F pathway. RB1:E2F pathway plays a key role in gene expression regulation in proliferating and differentiated cells. As a repressor, E2F remains bound to RB1; it can activate the expression of S-phase genes involved in DNA replication after the phosphorylation of RB1.
E2F proteins regulate expression of genes involved in various processes thereby forming interlinks between cell cycle, DNA synthesis, DNA damage recognition etc.
In this module, activation of replication related genes by E2F1 and two ways by which E2F1 regulates DNA replication initiation are annotated.
References, PMID: 12393009, 12726857, 12473340

Part of: G1/S Transition
Sub-pathways:
- Inhibition of replication initiation of damaged DNA by RB1/E2F1
- E2F-enabled inhibition of pre-replication complex formation

Genes (sub-pathways included) (22): CCNB1, CDK1, E2F1, MCM8, ORC1, ORC2, ORC3, ORC4, ORC5, ORC6, POLA1, POLA2, PPP2CA, PPP2CB, PPP2R1A, PPP2R1B, PPP2R3B, PRIM1, PRIM2, RB1, TFDP1, TFDP2